Oxytetracycline biosynthesis: steps and enzymes across species

Class: Antibiotic biosynthesis. Curated in 2 organisms.

Members:
- Oxytetracycline polyketide synthase acyl carrier protein, 1 protein
- Oxytetracycline polyketide putative beta-ketoacyl synthase 1, 1 protein
- Anhydrotetracycline monooxygenase (EC 1.14.13.38), 1 protein: anhydrotetracycline + NADPH + O2 + H(+) = 5a,11a-dehydrotetracycline + NADP(+) + H2O
- 6-methylpretetramide 4-monooxygenase (EC 1.14.13.232), 1 protein: 6-methylpretetramide + NADPH + O2 + 2 H(+) = 4-hydroxy-6-methylpretetramide + NADP(+) + H2O
- 6-methylpretetramide 4-monooxygenase (EC 1.14.13.232, 1.14.13.233), 1 protein: 6-methylpretetramide + NADPH + O2 + 2 H(+) = 4-hydroxy-6-methylpretetramide + NADP(+) + H2O; 4-hydroxy-6-methylpretetramide + NADPH + O2 = 4-dedimethylamino-4-oxo-anhydrotetracycline + NADP(+) + H2O
- 4-dedimethylamino-4-oxo-anhydrotetracycline transaminase OxyQ (EC 2.6.1.-), 1 protein
- N,N-dimethyltransferase OxyT (EC 2.1.1.335), 1 protein: 4-amino-4-dedimethylamino-anhydrotetracycline + S-adenosyl-L-methionine = 4-methylamino-4-dedimethylamino-anhydrotetracycline + S-adenosyl-L-homocysteine + H(+); 4-methylamino-4-dedimethylamino-anhydrotetracycline + S-adenosyl-L-methionine = anhydrotetracycline + S-adenosyl-L-homocysteine + H(+)
- 5a,11a-dehydrotetracycline/5a,11a-dehydrooxytetracycline reductase (EC 1.3.98.4), 1 protein: tetracycline + oxidized coenzyme F420-(gamma-L-Glu)(n) + H(+) = 5a,11a-dehydrotetracycline + reduced coenzyme F420-(gamma-L-Glu)(n); oxytetracycline + oxidized coenzyme F420-(gamma-L-Glu)(n) + H(+) = 5a,11a-dehydrooxytetracycline + reduced coenzyme F420-(gamma-L-Glu)(n)
- 12-dehydrotetracycline 5-monooxygenase/anhydrotetracycline 6-monooxygenase (EC 1.14.13.234, 1.14.13.38), 1 protein: 5a,11a-dehydrotetracycline + NADPH + O2 + H(+) = 5a,11a-dehydrooxytetracycline + NADP(+) + H2O; anhydrotetracycline + NADPH + O2 + H(+) = 5a,11a-dehydrotetracycline + NADP(+) + H2O
